# CYP3A43
Organism: Homo sapiens
Identifier: Q9HB55
Protein name: Cytochrome P450 3A43

Regulation collected from pathway and interaction resources:
Small molecules without a cited paper, each acts on CYP3A43: 31703, 3385, 36314, 42611257, 9823820 [CancerDrugsDB]

Intercellular roles and location: intracellular, receptor, transmembrane